# CDP-glycerol diphosphatase
EC 3.6.1.16
Class: Hydrolases > Acting on acid anhydrides > In phosphorus-containing anhydrides
Systematic name: CDP-glycerol phosphoglycerohydrolase
Also called: CDP-glycerol pyrophosphatase; cytidine diphosphoglycerol pyrophosphatase

[Reaction]
CDP-glycerol + H2O = CMP + sn-glycerol 3-phosphate

[Reactions in KEGG]
CDP-glycerol + H2O <=> CMP + sn-Glycerol 3-phosphate (R00855)

[Substrates]
CDP-glycerol; H2O

[Products]
CMP; sn-glycerol 3-phosphate

[Pathways]
Glycerophospholipid metabolism (map00564)

[Orthologs]
manganese-dependent ADP-ribose/CDP-alcohol diphosphatase (ADPRM, K01517): human ADPRM; Arabidopsis AT4G24730

[History]
EC 3.6.1.16 created 1972

[References]
GLASER L. THE SYNTHESIS OF TEICHOIC ACID. IV. ON THE REGULATION OF CYTIDINE 5'-DIPHOSPHATEGLYCEROL CONCENTRATION. Biochim Biophys Acta 101:6-15 (1965) PMID:14329291
